MNXR194616: reaction in the MetaNetX namespace

Reaction: monodehydro-L-ascorbate radical [side 1] + L-ascorbate [side 2] = monodehydro-L-ascorbate radical [side 2] + L-ascorbate [side 1]
Mass and charge balanced. Transport between compartments.
Compounds:
- monodehydro-L-ascorbate radical (MNXM1106976; chebi:59513), C6H6O6, charge -1, SMILES [O]C1=C([O-])C(=O)O[C@@H]1[C@@H](O)CO
- L-ascorbate (MNXM727871; chebi:38290), C6H7O6, charge -1, SMILES O=C1O[C@H]([C@@H](O)CO)C([O-])=C1O

The same reaction in each source database:
- Rhea 66524: monodehydro-L-ascorbate radical(out) + L-ascorbate(in) = monodehydro-L-ascorbate radical(in) + L-ascorbate(out)
